Hippurate (cpd01114) in ModelSEED biochemistry

formula C9H8NO3, charge -1, mass 178.0; SMILES O=C([O-])CNC(=O)c1ccccc1; InChIKey QIAFMBKCNZACKA-UHFFFAOYSA-M

Synonyms: (benzoylamino)acetate; 2-benzamidoacetate; N-benzoylglycine; Benzoylaminoacetic acid; Hippuric acid; N-Benzoylglycine; N-benzoylglycinate anion; N-benzoylglycinate(1-)

KEGG C01586; MetaCyc CPD-425; ChEBI 606565; BiGG bgly

Formed in:
- Glycine + Benzoyl-CoA <=> CoA + H+ + Hippurate (rxn01773, EC 2.3.1.71)
Consumed in:
- H2O + Hippurate <=> Glycine + Benzoate (rxn01037, EC 3.5.1.32)